CLPS
Organism: Homo sapiens
Identifier: P04118
Protein name: Colipase

Regulation collected from pathway and interaction resources:
- Binding partners, no direction known: PNLIP [HINT, HPRD, SPIKE; PMID 11278590, 1522902, 8479519, 9240923, 16189514]

Intercellular roles and location: ecm, secreted